1,2-Dimethylhydrazine (part 1 of 21)
Mus musculus, Comparative Toxicogenomics Database, MeSH D019813

1,2-Dimethylhydrazine results in decreased expression of mRNA:
- Aacs, Aadac, Aak1, Aanat, Aard, Aass, AB010352, Abat, Abca12, Abcb1a, Abcb1b, Abcb4, Abcb6, Abcb7, Abcc3, Abcc5, Abcd3, Abcg2, Abcg4, Abcg5, Abhd1, Abhd13, Abhd14b, Abhd17b, Abhd17c, Abhd2, Abhd3, Abhd4, Abi1, Abi2, Ablim2, Ablim3, Acaa2, Acad8, Acad9, Acadl, Acadm, Acadvl, Acap2, Acat1, Acbd3, Acbd5, Acd, Ace, Ace2, Acer1, Acer2, Acer3, Acnat1, Aco1, Aco2, Acot13, Acot4, Acot6, Acp1, Acp3, Acp6, Acrbp, Acsf2, Acsl1, Acsl3, Acsl4, Acsm3, Acss2, Actr2, Actr3, Actr6, Actrt3, Acvr1b, Acvr1c, Acvr2a, Acy3, Acyp2, Adam11, Adam18, Adam1a, Adam2, Adam4, Adam9, Adamts18, Adamtsl1, Adamtsl5, Adat1, Adck2, Adck5, Add3, Adgrb1, Adgrg2, Adgrg3, Adgrg5, Adgrg7, Adh1, Adh5, Adipor1, Adipor2, Adk, Adm, Adora2a, Adora3, Adprh, Adprhl1, Adra1a, Adra2a, Adss2, Afap1, Aff1, Aff4, Afg2a, Afm, Agap1, Agbl2, Agbl3, Agfg1, Agl, Agmat, Agmo, Ago1, Ago3, Agpat3, Agpat4, Agpat5, Gpat3, Agr3, Agtr1a, Agxt, Ahcy, Ahcyl2, Ahr, AIM1, Airn, Ak3, Ak7, Akap10, Akap11, Akap7, Akap8, Akap9, Akirin1, Akr1b7, Akr1c12, Akr1c14, Akr1c18, Akr1c19, Akr1cl, Aldh1a1, Aldh1a7, Aldh1l2, Aldh3a2, Aldh3b1, Aldh4a1 (PMID 22206623)
- Aldh6a1, Aldoa, Aldoart2, Aldoc, Alg1, Alg11, Alg13, Alg14, Alg5, Alg6, Alkbh5, Alkbh7, Alkbh8, Alox5, Alppl2, Alx3, Alx4, Ambp, Ambra1, Amdhd2, Amer2, Ammecr1l, Amn, Amn1, Anapc1, Anapc10, Anapc11, Ang3, Angel1, Angel2, Ank, Ankef1, Ankib1, Ankrd11, Ankrd12, Ankrd17, Ankrd22, Ankrd24, Ankrd28, Ankrd37, Ankrd42, Ankrd44, Ankrd45, Ankrd46, Ankrd50, Ankrd61, Ankrd9, Anks4b, Ano1, Ano10, Ano9, Anpep, Antxrl, Anxa13, Anxa3, Anxa4, Ap1s3, Ap2b1, Ap3b1, Ap3d1, Ap3m1, Ap3s1, Ap4e1, Ap4s1, Ap5m1, Apaf1, Apba1, Apbb2, Apc, Apcs, Apex2, Aph1b, Api5, Aplf, Apoa5, Apob, Apobec1, Apol10a, Apol6, Apom, Apoo, Apool, Appl1, Appl2, Aqp11, Aqp2, Aqp8, Araf, Arap2, Arb2a, Arcn1, Arf3, Arf4, Arfgap3, Arfgef1, Arfgef3, Arfip1, Arhgap12, Arhgap17, Arhgap18, Arhgap20, Arhgap21, Arhgap24, Arhgap26, Arhgap29, Arhgap31, Arhgap42, Arhgap5, Arhgap6, Arhgap8, Arhgef18, Arid2, Arid4a, Arid4b, Arih1, Arl1, Arl10, Arl4a, Arl4d, Arl5b, Arl6ip1, Arl6ip5, Arl8a, Arl8b, Armc1, Armc3, Armc8, Armcx1, Armcx3, Armcx5, Armcx6, Arnt, Arrb1, Arrdc3, Arrdc4, Arsa, Arsi, Arsk, Art2a, Arx, Arxes1, Arxes2, As3mt, Asah1, Asah2, Asap1, Asb11, Asb13, Asb18, Asb3 (PMID 22206623)
- Asb7, Ascc3, Asf1a, Asgr1, Asgr2, Ash1l, Asic1, Asic2, Asnsd1, Aspa, Asphd2, Aspn, Asxl2, Atad1, Atad5, Atf1, Atf6, Atg10, Atg12, Atg4a, Atg4c, Atg4d, Atg5, Atl1, Atmin, Atn1, Atp11a, Atp11b, Atp11c, Atp12a, Atp13a4, Atp1a1, Atp1b1, Atp1b2, Atp2b1, Atp2b3, Atp2c2, Atp5f1a, Atp5f1c, Atp5if1, Atp5mc2, Atp5mc3, Atp5mf, Atp5mg, Atp5pb, Atp5pd, Atp5pf, Dmac2l, Atp6v0a2, Atp6v0e, Atp6v1g1, Atp6v1g2, Atp6v1h, Atp8a1, Atpaf1, Atrnl1, Atxn1l, Atxn2, Atxn7l3b, Auh, Auts2, Avl9, Avpr2, AY074887, AY761185, Azgp1, Azi2, Azin1, B3galt5, B3gnt2, B4galt1, B4galt3, B4galt4, Bace2, Bach1, Bahcc1, Bak1, Barx2, Batf2, Baz2b, Bbip1, Bbs10, Bbs4, Bbs5, Bbx, Bcap29, Bcap31, Bcar3, Bcas1, Bckdhb, Bcl10, Bcl2l10, Bcl2l11, Bcl2l2, Bdp1, Best1, Best2, Bet1, Bex3, Bfar, Bhlhe40, Bicdl1, Birc3, Birc7, Blcap, Blnk, Bltp3a, Bmp2, Bmp3, Bmp8a, Bmper, Bmpr1a, Bmpr2, Bnip3, Bnip3l, Bphl, Bpifa5, Bpnt1, Bptf, Braf, Brcc3, Brd1, Brdt, Bri3, Brinp2, Brip1, Brix1, Brox, Brwd1, Brwd3, Bsdc1, Bsnd, Btbd1, Btbd16, Btbd2, Btbd6, Btbd7, Btd, Btf3, Btf3l4, Btg1, Btg2, Bub1, C1d, C1galt1, C1galt1c1, C1qbp, C1qtnf3, C1qtnf4, C2 (PMID 22206623)
- C2cd3, C3, C4bp, C6, C79468, C8g, Cables1, Cachd1, Cacna1a, Cacna1c, Cacnb2, Cacng7, Cadps2, Calm2, Calr4, Caly, Camk1d, Camk1g, Camk2b, Camk2d, Camsap1, Camsap2, Cand1, Capn7, Capn8, Caprin1, Capsl, Capza1, Capza2, Ca1, Ca11, Ca13, Ca14, Ca2, Ca4, Ca5b, Ca6, Ca8, Ca9, Carhsp1, Carmil1, Casd1, Cask, Caskin2, Casp1, Casp14, Casp2, Casp4, Casp6, Casp8ap2, Casp9, Cat, Cav1, Cavin2, Cbfa2t2, Cbfb, Cbll1, Cbln2, Cbr4, Cbx1, Cbx4, Cbx5, Cbx8, Ccar1, Dnaaf19, Ccdc112, Ccdc117, Ccdc122, Ccdc126, Ccdc127, Ccdc138, Ccdc142, Ccdc148, Ccdc150, Kash5, Ccdc17, Ccdc30, Ccdc32, Cep83, Ccdc47, Ccdc50, Washc3, Drc2, Ccdc66, Ccdc68, Ccdc74a, Ccdc90b, Ccdc93, Cckbr, Ccl20, Ccl28, Ccl6, Ccl9, Ccnc, Ccndbp1, Ccne2, Ccng1, Ccng2, Ccnh, Ccni, Ccnt2, Ccny, Ccr9, Ccser1, Ccz1, Cd151, Cd164, Cd1d1, Cd209f, Cd24a, Cd274, Cd2ap, Cd300lg, Cd302, Cd3e, Cd8a, Cda, Cdc14b, Cdc23, Cdc25c, Cdc27, Cdc42, Cdc42ep3, Cdc5l, Cdc73, Cdh1, Cdh24, Cdh26, Cdhr1, Cdhr4, Cdipt, Cdk13, Cdk3, Cdkal1, Cdkl2, Cdkn1b, Cdkn2aip, Cdkn2b, Cdkn2c, Cdkn3, Cdnf, Cdon, Cdyl, Ceacam1, Ceacam12, Ceacam13, Ceacam18, Ceacam20, Cebpg, Celf1 (PMID 22206623)
- Celf3, Celf5, Celf6, Cenpc1, Cenpk, Cenpl, Cenpq, Cenpv, Cep120, Cep135, Cep350, Cep41, Cep57, Cep70, Cep76, Cep89, Cep95, Cept1, Cers5, Cert1, Ces1e, Ces1g, Ces2b, Ces2c, Ces2e, Ces3b, Cetn3, Cfap144, Cfap20, Cfap251, Cfap52, Cfap53, Cfap57, Cfap65, Cfc1, Cfh, Cfhr2, Cfl2, Cflar, Cggbp1, Cgnl1, Chac2, Chadl, Chchd1, Chchd2, Chchd3, Chchd7, Chga, Chgb, Chia1, Chic1, Chic2, Chml, Chmp1b, Chmp2b, Chmp4c, Chmp5, Chn2, Chp1, Chpf2, Chpt1, Chst4, Chuk, Churc1, Ciao1, Cib4, Cibar2, Cidec, Cilp2, Cimap1b, Cirbp, Cisd1, Cisd2, Cish, Cited2, Ciz1, Cklf, Ckmt1, Ckmt2, Cks2, Clcn3, Clcn5, Cldn10, Cldn11, Cldn12, Cldn14, Cldn23, Cldnd1, Clec11a, Clec14a, Clec2e, Clec2g, Clec2h, Clec2i, Clgn, Clic5, Clint1, Clk1, Clk4, Clmn, Cln5, Cln8, Clnk, Clock, Clpx, Clrn3, Clstn1, Clta, Clvs2, Clxn, Clybl, Cmbl, Cmc1, Cmklr1, Cmpk1, Cmpk2, Cmtm2a, Cmtm8, Cnbp, Cnep1r1, Cnfn, Cnih1, Cnih2, Cnih4, Cnksr3, Cnnm4, Cnot1, Cnot2, Cnot4, Cnot6l, Cnot7, Cnpy1, Cnr1, Cntf, Cntln, Cntrl, Coa4, Cobl, Cobll1, Cog6, Commd10, Commd8, Copa, Cops2, Cops4, Cops7b, Coq10b, Coq2, Coro7, Cotl1 (PMID 22206623)
- Cox11, Cox15, Cox16, Cox18, Cox19, Cox4i1, Cox5a, Cox5b, Cox6a1, Cox6a2, Cox6c, Cox7a1, Cox7a2, Cox8a, Cpb1, Cpb2, Cpd, Cpeb2, Cpeb3, Cpeb4, Cplx2, Cplx3, Cpm, Cpn1, Cpne1, Cpne2, Cpne3, Cpne6, Cpne7, Cpne8, Cps1, Cpsf2, Cpsf6, Cpsf7, Cpt1a, Cpt2, Cracr2b, Cradd, Cramp1, Crb2, Crbn, Creb3l4, Crebbp, Crhr1, Crip1, Cript, Crk, Crls1, Crmp1, Crocc, Crot, Crtac1, Crtam, Crtc3, Crybb1, Crygd, Cryl1, Crym, Cryz, Cryzl1, Cs, Csad, Csde1, Csgalnact2, Csmd3, Csn3, Csnk1a1, Csnk1g1, Csnk1g3, Csnk2a1, Cspg5, Cspp1, Csrp2, Cstb, Cstf2t, Cstf3, Ctcf, Ctdsp2, Scp2, Ctdspl2, Cth, Ctnna1, Ctnnb1, Ctns, Ctsa, Ctsb, Ctse, Ctsf, Ctsl, Ctso, Ctss, Ctsw, Cttnbp2nl, Cubn, Cul2, Cul3, Cul4b, Cul5, Cul9, Cutc, Cwf19l2, Cx3cl1, Cxadr, Cxcl11, Cxcl9, Cyb5a, Cyb5b, Cyb5r4, Cybrd1, Cycs, Cyct, Cyfip1, Cyld, Cyp20a1, Cyp27b1, Cyp2a4, Cyp2b13, Cyp2b19, Cyp2c23, Cyp2c29, Cyp2c40, Cyp2c55, Cyp2c65, Cyp2c66, Cyp2c70, Cyp2d10, Cyp2d13, Cyp2d26, Cyp2d34, Cyp2d9, Cyp2f2, Cyp2j13, Cyp2j6, Cyp2j9, Cyp2s1, Cyp2u1, Cyp39a1, Cyp3a11, Cyp3a13, Cyp3a41a, Cyp3a44, Cyp46a1, Cyp4a12a, Cyp4b1, Cyp4f14, Cyp4v3, Cyp4x1, Cyrib, Cysltr2, Cyth1, Cytip, D3Ertd751e, D5Ertd579e (PMID 22206623)
- Ferry3, D7Ertd443e, Dab1, Dab2, Dab2ip, Dach1, Dact2, Daglb, Dand5, Dapk1, Daxx, Dazap2, Dbp, Dcaf10, Dcaf12, Dcaf13, Dcaf17, Dcaf5, Dcaf7, Dcaf8, Dcbld1, Dck, Dclk1, Dclre1c, Dcp1a, Dcp1b, Dcps, Dcst1, Dct, Dctn4, Dctn6, Dcun1d1, Dcun1d4, Ddi2, Ddt, Ddx17, Ddx5, Ddx60, Decr1, Decr2, Defb3, Degs2, Dek, Dennd1a, Dennd1b, Dennd4c, Dennd5b, Derl1, Derl2, Desi2, Det1, Gsdme, Dgka, Dgkg, Dgkq, Dguok, Dhcr24, Dhcr7, Dhodh, Dhps, Dhrs7, Dhrsx, Dhtkd1, Dhx15, Dhx32, Dhx35, Dhx36, Dhx40, Dhx57, Dhx9, Diaph2, Dido1, Dio1, Dip2a, Dip2c, Diras1, Disp1, Disp3, Dlat, Dld, Dleu2, Dlg2, Dlg3, Dlk2, Dll1, Dmd, Dmtf1, Dmxl1, Dnaaf1, Dnaaf10, Dnai3, Dnaja1, Dnaja2, Dnajb14, Dnajb4, Dnajb6, Dnajb9, Dnajc10, Dnajc11, Dnajc12, Dnajc14, Dnajc15, Dnajc19, Dnajc21, Dnajc30, Dnajc4, Dnajc8, Dnase1l1, Dnpep, Dnttip1, Doc2a, Dock1, Dock5, Dock9, Dok7, Donson, Dop1b, Dpep1, Dpm1, Dpp4, Dpp8, Dppa5a, Dpy30, Dpyd, Dpys, Dpysl2, Dr1, Dram2, Drd2, Drd5, Vps26c, Dsel, Dst, Dstn, Duox1, Duoxa1, Dusp1, Dusp10, Dusp11, Dusp15, Dusp16, Dusp18, Dusp19, Dusp23, Dync1i2, Dynll2, Dynlrb1, Dynlrb2, Dynlt1a, Dynlt1b (PMID 22206623)
- Dynlt2a1, Dynlt2b, Dynlt3, Dyrk1a, Dyrk1b, Dzip1, E2f5, Ebag9, Ebpl, Ece1, Ech1, Echdc1, Echdc2, Echdc3, Echs1, Eci1, Eci2, Eci3, Edem1, Edem3, Edil3, Edn1, Edn2, Ednrb, Eea1, Eed, Eef1akmt2, Eef2k, Eeig1, Eeig2, Efcab7, Efemp1, Efhb, Efhd1, Efr3a, Egf, Egfbp2, Egflam, Egfr, Ehbp1, Ehf, Ehhadh, Ehmt1, Ehmt2, Ei24, Eid1, Eif1, Eif1a, Eif1ax, Eif2ak1, Eif2ak2, Eif2ak3, Eif2b2, Eif2s2, Eif3e, Eif3l, Eif3m, Eif4a2, Eif4e, Eif4ebp2, Eif4ebp3, Eif4enif1, Eif4g2, Eif5, Elf1, Elf2, Elf4, Elfn2, Ell2, Elmod2, Eln, Elob, Eloc, Elovl5, Elovl6, Elovl7, Elp4, Emc6, Eml6, Emp1, Endod1, Enho, Enkur, Eno3, Enox2, Enpep, Enpp3, Enpp4, Entpd2, Entpd5, Eny2, Epas1, Hlf, Epb41l3, Epb41l4b, Epc1, Epc2, Epha1, Ephx2, Ephx3, Epm2aip1, Epn1, Eppk1, Eps15, Eps15l1, Eps8, Eps8l3, Epsti1, Epyc, Eral1, Erbin, Erbb3, Ercc6, Ergic2, Eri2, Erlec1, Erlin1, Erlin2, Ermp1, Ero1a, Erp44, Errfi1, Erv3, Esco1, Esd, Esr2, Esyt3, Etaa1, Etfa, Etfrf1, Etl4, Etnppl, Evi5, Evx2, Exd1, Exd2, Exo5, Exoc1, Exoc2, Exoc5, Exoc6, Exoc8, Exosc3, Extl2, Ezr, F2rl1, F2rl2, F3, Fa2h, Fabp1, Fabp12 (PMID 22206623)
- Fabp2, Fadd, Faf1, Fahd1, Fahd2a, Faim2, Ramac, Pheta1, Fam110c, Fam114a1, Fam114a2, Fam120a, Fam120b, Niban1, Retreg1, Fam135a, Timcc, Fam13a, Fam13b, Fam151b, Fam161a, Fam161b, Fam162a, Fam168b, Fam169a, Antkmt, Fam174a, Fam177a, Togaram1, Fam184b, Fam199x, Fam20b, Fam234a, Fam32a, Fam3b, Dennd10, Cyria, Dipk1a, Fam76a, Fam76b, Sack1e, Sack1h, Lratd2, Fam8a1, Ciao2a, Fam98b, Fam98c, Fan1, Fance, Fancf, Fancl, Fank1, Fap, Far1, Farp2, Fas, Fastkd3, Fbll1, Fbp1, Fbrs, Fbrsl1, Fbxl20, Fbxl3, Fbxl4, Fbxl9, Fbxo11, Fbxo2, Fbxo21, Fbxo25, Fbxo27, Fbxo3, Fbxo30, Fbxo31, Fbxo32, Fbxo33, Fbxo36, Fbxo38, Fbxo4, Fbxo42, Fbxo46, Fbxo8, Fbxo9, Fbxw11, Fbxw15, Fcho2, Fchsd2, Fdx1, Fdxacb1, Fech, Fem1a, Fem1c, Ffar4, Fgd4, Fgf11, Fgf12, Fgf13, Fgf8, Fgf9, Fgfbp3, Fgfr2, Fgfr3, Fgl2, Fh1, Fhdc1, Fhip2a, Fhit, Fhl1, Fhl3, Fibp, Fitm2, Fkbp14, Fkbp15, Fkbp1b, Fkbp3, Fkbp9, Flcn, Flrt3, Fmn1, Fmnl2, Fmo1, Fmo2, Fmo4, Fmo5, Fmr1, Fn3k, Fnd3c2, Fndc1, Fndc3a, Fndc7, Fnip1, Fnip2, Folr1, Fos, Fosb, Fosl2, Foxa2, Foxj2, Foxj3, Foxn2, Foxn3, Foxp2, Foxs1, Fpgt, Frat1, Frat2, Frg1, Frk, Frmd3, Frmd8, Frs2 (PMID 22206623)
- Frs3, Fscn3, Fshr, Fth1, Ftmt, Fubp3, Fuca2, Fundc1, Fundc2, Fut4, Fv1, Fxr1, Fyco1, Fyttd1, Fzd1, Fzd3, Fzd4, Fzd5, G2e3, G3bp2, Gab1, Gabarap, Gabarapl2, Gabpa, Gabrb2, Gabrg3, Gadd45a, Gak, Gal3st1, Galk2, Galnt12, Galnt13, Galnt4, Galnt5, Galp, Galr3, Galt, Gapvd1, Garem1, Garin1b, Gatad1, Gbe1, Gbp2b, Gbp2, Gbp5, Gbp7, Gca, Gcc2, Gcdh, Gcg, Gck, Gclc, Gcsam, Gdap10, Gde1, Rgs16, Gdf5, Gdi2, Gdpd1, Gemin8, Get4, Gfi1, Gfpt1, Gfpt2, Gfra1, Gfra3, Gfra4, Ggct, Ggh, Ggnbp2, Ggps1, Ggt1, Pggt1b, Ggt6, Ghitm, Ghr, Gin1, Gipc2, Gipr, Gja3, Gjb2, Gk, Gk5, Gla, Glcci1, Glce, Glo1, Glod5, Glp2r, Glrx, Gls, Glt1d1, Glt28d2, Glud1, Glyctk, Glyr1, Gmcl1, Gmeb1, Gmfb, Gmnn, Gna13, Gnai3, Gnaq, Gnat1, Gng11, Gng12, Gng5, Gnl3l, Gnpat, Gnpda2, Gnpnat1, Gnptg, Golga2, Golga4, Golga7, Golm1, Golm2, Golph3l, Golt1a, Golt1b, Gon4l, Gopc, Gorab, Gorasp1, Gosr1, Gp1bb, Gp2, Gpa33, Gpam, Gpatch1, Gpatch11, Gpatch8, Gpbp1, Gpc4, Gpcpd1, Gpd1, Gpd2, Gper1, Gpha2, Gphn, Gpi1, Gpihbp1, Gpkow, Gpm6a, Gpn3, Gpr119, Adgra3, Gpr137b, Gpr139, Gpr146, Gpr153, Gpr155 (PMID 22206623)
- Gpr158, Gpr160, Gpr161, Gpr162, Gpr173, Gpr21, Gpr50, Gpr83, Adgrv1, Gprc5a, Gprc6a, Gprin1, Gpt, Gpt2, Gramd1c, Gramd4, Grb2, Greb1l, Grhl2, Grin1, Grip1, Grip2, Grsf1, Gsg1, Gsta2, Gstm1, Gstm2, Gstm3, Gsto1, Gsto2, Gstt1, Gstt3, Gtf2a1, Gtf2a2, Gtf2e2, Gtf2h2, Gtf3c3, Gtpbp8, Gt(ROSA)26Sor, Guca1b, Guca2a, Gulp1, Gxylt1, Gxylt2, Gyg1, Gzf1, Gzmb, H1f2, H2az2, H2al2a, H2bc21, H2bc4, H2-T13, H2-K2, H2-Q1, H3f3a, H3f3b, Hacd1, Hacd3, Hadh, Hadha, Hadhb, Hagh, Hamp2, Hao2, Hap1, Hapln1, Hapln3, Harbi1, Hars2, Hbp1, Hc, Hccs, Hcfc2, Hcn3, Hcn4, Hcrt, Hcst, Hdac1, Hdhd2, Hdhd3, Heatr5a, Heca, Hectd1, Hectd2, Hectd3, Helb, Hepacam, Hepacam2, Heph, Herc3, Herc4, Herc6, Herpud1, Herpud2, Hexim1, Hexim2, Hfe, Hgsnat, Hhat, Hhipl2, Slc71a2, Hibadh, Hibch, Hic2, Hif1a, Higd1a, Higd2a, Hikeshi, Hint3, Hipk2, Hipk3, Hjurp, Hkdc1, Hmbox1, Hmbs, Hmcn1, Hmg20a, Hmga2, Hmgcl, Hmox2, Hnf1a, Hnf4a, Hnf4g, Hnmt, Hnrnpa0, Hnrnpa2b1, Hnrnpc, Hnrnpd, Hnrnph2, Hnrnph3, Hnrnpll, Hnrnpm, Hnrnpr, Hnrnpul1, Homer1, Homer3, Hook1, Hook2, Hook3, Hoxa1, Hoxa4, Hoxa5, Hoxb3, Hoxb6, Hoxb7, Hoxc6, Hoxd4, Hp1bp3, Hpgd (PMID 22206623)
- Hprt1, Hps3, Hps4, Hps5, Hpx, Hrc, Hrh1, Hrh3, Hs6st3, Hsbp1, Hsbp1l1, Hsd17b1, Hsd17b10, Hsd17b11, Hsd17b13, Hsd17b14, Hsd17b2, Hsd17b4, Hsd17b7, Hsd3b1, Hsd3b2, Hsd3b4, Hsd3b7, Hsdl2, Hsf5, Hspa12a, Hspb9, Htr1d, Htr5a, Htra3, Hunk, Hus1, Hycc2, Hykk, Iah1, Icam5, Cilk1, Idh3a, Idh3g, Idi1, Idnk, Ido1, Ido2, Ids, Ier3ip1, Ifi27, Ifi27l2b, Ifi47, Ifih1, Ifit1, Ifit2, Ifna5, Ifngr1, Ifngr2, Ifnlr1, Ifrd1, Ift25, Ift70a1, Ift70b, Igdcc3, Igdcc4, Igf1r, Igf2bp2, Igf2r, Igfbpl1, Igsf21, Igsf3, Igsf5, Igtp, Iigp1, Ik, Ikbkg, Ikzf2, Ikzf4, Ikzf5, Il10, Il10rb, Il12rb2, Il13ra1, Il15, Il17rd, Il17re, Il18, Il18r1, Il1rap, Il1rl2, Il22ra1, Il24, Il31ra, Il36b, Il6ra, Il7, Ildr1, Ildr2, Immp1l, Immp2l, Impa1, Bpnt2, Ing3, Inmt, Ino80, Inpp4b, Inpp5k, Insc, Insig2, Insl5, Insl6, Rif1, Insm1, Insr, Ints12, Intu, Ip6k2, Ipmk, Ipo8, Iqcg, Iqck, Iqgap2, Irak2, Ireb2, Irf2, Irf2bp2, Irf6, Irgm1, Irgm2, Irs4, Irx1, Irx6, Isca1, Isca2, Isx, Itch, Itfg1, Itgb3bp, Itih4, Itih5, Itm2a, Itm2b, Itpa, Itpka, Itpr1, Itpr2, Ivd, Jade1, Jade2, Jade3, Jagn1, Jak1, Jak2, Jazf1, Jkamp (PMID 22206623)
- Jmjd4, Josd2, Jph1, Jrkl, Jtb, Junb, Jund, Kansl1l, Kat14, Kat2b, Kat6b, Kat8, Katna1, Katnal1, Kazald1, Kazn, Kbtbd11, Kbtbd2, Kbtbd3, Kbtbd4, Kbtbd7, Kcmf1, Kcnc4, Kcne1, Kcne2, Kcne3, Kcnh8, Kcnj15, Kcnj3, Kcnk1, Kcnk10, Kcnk13, Kcnk5, Kcnk6, Kcnq1, Kctd1, Kctd12, Kctd6, Kctd7, Kctd9, Kdm1b, Kdm3a, Kdm3b, Kdm4c, Kdm5a, Rbp2, Kdm5c, Kdsr, Khdrbs3, Khk, Kidins220, Kif13b, Kif16b, Kif18a, Kif1c, Kif5c, Kif9, Kit, Sco1, Kitl, Kiz, Klb, Klc2, Klf10, Klf11, Klf12, Klf3, Klf6, Klhdc1, Klhdc9, Klhl13, Klhl15, Klhl2, Klhl20, Klhl24, Klhl36, Klhl38, Klhl5, Klhl7, Klk1, Klk1b21, Klk1b3, Klk1b4, Klk4, Klra5, Klrb1b, Klrb1c, Klrd1, Klre1, Klrk1, Kmt2e, Kmt5b, Kndc1, Kpna1, Kpna3, Kpna4, Kptn, Krabd3, Krcc1, Kremen1, Krit1, Krt1, Krt10, Krt9, Krtap3-1, Krtap31-1, Krtap31-2, Krtap5-3, Krtap5-4, Krtap7-1, Krtap9-1, Krtcap2, Ksr1, Ktn1, Kyat1, Kyat3, L1Md-Tf30, L2hgdh, L3mbtl4, Lactb2, Lamp1, Lamp2, Lamtor3, Lamtor5, Lap3, Laptm4a, Larp4, Cers6, Lats1, Lats2, Lbx1, Lce1b, Lce1g, Lclat1, Lcn9, Lcor, Lcorl, Ldaf1, Ldb2, Ldlrad3, Lefty1, Lefty2, Lemd2, Leng9, Leprotl1, Letmd1, Lgals6, Lgals8, Lgi3, Lgr4, Lhfpl2, Lhfpl4 (PMID 22206623)
- Lhx4, Lifr, Lig4, Lima1, Limk2, Lims1, Lin52, Lin54, Lin7a, Lin7c, Lin9, Lipf, Lipo1, Lipt2, Litaf, Lmbr1, Lmbrd1, Lmbrd2, Lmo3, Lmo4, Lmo7, Lmod3, Lnpep, Lnpk, Lnx1, Lonrf1, Loricrin, Lpar5, Lpcat2, Lpgat1, Lpin2, Lpin3, Lpo, Lrat, Lrba, Lrch1, Lrig1, Lrig2, Lrig3, Lrp12, Lrrc19, Lrrc26, Lrrc40, Lrrc46, Lrrc56, Lrrc57, Lrrc66, Lrrc8a, Lrrc8d, Lrrfip2, Lrrn4cl, Lsm10, Lsm14b, Naa38, Ltn1, Ltv1, Luc7l2, Luc7l3, Lum, Lurap1l, Luzp1, Ly6g5c, Ly6g6d, Ly75, Ly96, Lypla1, Lyplal1, Lyrm4, Lysmd1, Lysmd3, Lyve1, Lztfl1, M6pr, Macir, Macrod1, Mad2l1bp, Maf, Maf1, Maff, Mafk, Mag, Magi1, Magi3, Magohb, Magt1, Malat1, Mall, Malt1, Maml1, Man1a, Man1a2, Man1c1, Man2a1, Man2c1, Manba, Mansc1, Maoa, Maob, Map1lc3b, Map2, Map2k1, Map2k4, Map2k6, Map2k7, Map3k2, Map3k4, Map3k9, Map4, Map4k3, Map4k5, Mapk1, Mapk14, Mapk15, Mapk7, Mapk8, Mapkapk3, Mapre1, Mapre2, Marchf10, Marchf5, Marchf6, Marchf7, Marchf8, Marchf9, Marcks, Mark1, Mark4, Marveld3, Mast2, Mast4, Mat2a, Mat2b, Mau2, Max, Mbd1, Pcm1, Mbip, Mbnl1, Mbnl2, Mboat1, Mbp, Mbtd1, Mc2r, Mc3r, Mc4r, Mccc1, Mcee, Mchr1, Mcl1, Mcm8, Mcm9 (PMID 22206623)
- Mcrip2, Mctp1, Mcts1, Mcur1, Mdh1, Mdh2, Me2, Mecom, Med1, Med13, Med14, Med17, Med21, Med23, Med28, Med30, Med7, Med9, Mef2a, Mef2d, Megf8, Megf9, Mei1, Mep1a, Mep1b, Mertk, Tlnrd1, Mesp2, Metap2, Metrnl, Mettl15, Mettl21a, Mettl5, Mettl9, Mfap1a, Mfap3l, Mfap5, Mff, Mfhas1, Mfn1, Mfn2, Mfsd1, Slc72a1, Mfsd6l, Mfsd8, Slc67a2, Mga, Mgat3, Mgat4a, Mgat4c, Mgat5, Mgmt, Mgrn1, Mgst1, Mgst2, Mgst3, Mib1, Micu2, Mid1ip1, Mid2, Mief1, Mier3, Mif4gd, Mill2, Mindy3, Micos10, Minpp1, Mipol1, Mix23, Mkks, Mrtfb, Mknk1, Mkrn1, Mkx, Mllt1, Mllt3, Mllt6, Mlph, Mlst8, Mlxipl, Mmd, Mme, Mmgt1, Mmp19, Mmp21, Mmrn1, Mmut, Mnat1, Mnx1, Mob1a, Mob1b, Mob3b, Mob4, Mocos, Mocs2, Mon1b, Morc2b, Morc3, Morf4l2, Mospd1, Mospd2, Mpc1, Mpc2, Mphosph6, Mpp1, Mpp2, Mpp7, Mppe1, Mpst, Mpv17l, Mpzl2, Mrgpra3, Mri1, Mro, Mroh1, Mrpl1, Mrpl14, Mrpl15, Mrpl17, Mrpl18, Mrpl24, Mrpl3, Mrpl33, Mrpl35, Mrpl36, Mrpl41, Mrpl42, Mrpl43, Mrpl44, Mrpl47, Mrpl50, Mrpl52, Mrpl57, Mrpl58, Mrps10, Mrps14, Mrps16, Mrps18c, Mrps22, Mrps28, Mrps31, Mrps33, Mrps34, Kdg4, Ms4a5, Ms4a8a, Msgn1, Msh3, Msi2, Msl3 (PMID 22206623)
- Msmo1, Msrb2, Msx3, Mt1, Mtarc2, Mtch2, Mtcp1, Mtdh, Mterf2, Mtf1, Mtfp1, Mtfr1, Mtg1, Mthfd1l, Mthfs, Mtm1, Mtmr1, Mtmr12, Mtmr3, Mtmr6, Mtmr9, Mtpap, Mtpn, Mtrr, Mtss1, Mtus2, Mtx1, Mtx2, Muc16, Muc2, Muc20, Muc5ac, Mul1, Mup3, Mup4, Mxd1, Mxi1, Myb, Mycbp2, Myh1, Myh2, Myl6, Myl6b, Mylip, Myo19, Myo1d, Myo5b, Myo5c, Myo6, Myo9a, Myocd, Myod1, Myog, Myom3, Myoz3, Mypop, Myrip, Mysm1, Kat7, Mzt1, Mzt2, N4bp2, N4bp2l2, Naa20, Naa30, Naa50, Naa60, Nab1, Nabp1, Nadsyn1, Nae1, Naf1, Nags, Naif1, Naip1, Naip2, Naip5, Naip6, Nampt, Nanos2, Nanp, Nap1l3, Naprt, Narf, Nars2, Nat2, Nat8, Nat8f1, Naxd, Naxe, Ncapd3, Nceh1, Nck1, Nck2, Nckap5, Ncoa2, Ndfip1, Ndfip2, Ndrg1, Ndrg3, Ndst1, Ndufa1, Ndufa12, Ndufa13, Ndufa5, Ndufa6, Ndufa7, Ndufa8, Ndufaf1, Ndufb5, Ndufb6, Ndufb8, Ndufc1, Ndufc2, Ndufs1, Ndufs5, Ndufs6, Necab2, Necap1, Nedd1, Nedd9, Nefl, Negr1, Nek1, Nek5, Nek9, Nelfb, Nemp1, Neo1, Neu1, Neu2, Neu3, Neurl1b, Nfat5, Nfatc2, Nfatc2ip, Nfe2l2, Nfe2l3, Nfia, Nfic, Nfs1, Nfu1, Nfyb, Ngfr, Ngly1, Nherf1, Nherf4, Nhlrc1, Nhlrc3, Ninj2 (PMID 22206623)
- Nipa1, Nipa2, Nipal1, Nipal2, Nipal3, Nipal4, Nipbl, Nipsnap1, Nipsnap2, Nipsnap3b, Nit1, Nit2, Nkain3, Nkain4, Nkap, Nkg7, Nkx1-2, Nkx2-2, Nkx2-4, Nlgn3, Nlk, Nlrc4, Nlrp10, Nlrp6, Nmnat3, Nmt2, Nnt, Noct, Nol12, Nol7, Nono, Nos1ap, Notch1, Notch2, Nphp3, Npm3, Nppb, Nptn, Nqo2, Nr1d1, Nr1d2, Nr1h4, Nr2e3, Nr2f2, Nr3c1, Nr3c2, Nr5a1, Nrap, Nras, Nrcam, Nrg1, Nrg4, Nrip1, Nrip3, Nrn1, Nrsn1, Nrxn2, Nsd1, Nsdhl, Nsmce4a, Nsun3, Nsun4, Nsun6, Nt5c3, Nt5dc1, Nt5dc3, Ntan1, Ntpcr, Ntrk2, Nts, Ntsr1, Ntsr2, Nuak2, Nubp1, Nudt11, Nudt12, Nudt19, Nudt4, Nudt6, Nudt7, Nup160, Nup214, Nup35, Nup37, Nup58, Nus1, Nxpe2, Nxpe4, Nxt2, Oat, Ociad2, Ocln, Ocrl, Odf2l, Ofd1, Ogfod1, Ogt, Olig3, Opa1, Opn3, Optc, Or10a4, Or10a48, Or10ag59, Or10ak13, Or10b1, Or10d1b, Or10d5, Or10j3b, Or10j7, Or10p1, Or10q12, Or10q3, Or10v1, Or10v5, Or10z1, Or11g1, Or11g2, Or11g7, Or11h4, Or11m3, Or12d13, Or12d2, Or12e1, Or12e7, Or13c7e, Or13f5, Or13g1, Or13j1, Or13l2, Or13p5, Or14c41, Or14c45, Or14j3, Or1ab2, Or1f12, Or1f19, Or1j13, Or1j14, Or1j4, Or1l8, Or1n2, Or1p1, Or1q1, Or2a25, Or2a54, Or2ag12, Or2ag2, Or2ak5, Or2av9 (PMID 22206623)
- Or2b2, Or2b4, Or2bd2, Or2c1, Or2d36, Or2g1, Or2m13, Or2o1, Or2r2, Or2t26, Or2w2, Or2w4, Or2y11, Or2y14, Or2y15, Or2z2, Or3a4, Or4a68, Or4b1, Or4c113, Or4c114, Or4c121, Or4c31, Or4c52, Or4e5, Or4f14, Or4f14b, Or4f15, Or4f56, Or4f7, Or4g17, Or4k15c, Or4k36, Or4k39, Or4n5, Or4x13, Or51a10, Or51a25, Or51a8, Or51aa5, Or51af1, Or51b4, Or51d1, Or51e2, Or51g1, Or51g2, Or51h1, Or51q1, Or51s1, Or51v14, Or52a33, Or52a5, Or52ab4, Or52ac1, Or52ae7, Or52b2, Or52b3, Or52e19b, Or52e7, Or52h2, Or52h9, Or52m1, Or52p1, Or52r1c, Or52x1, Or52z13, Or55b4, Or56a4, Or5a1, Or5ae2, Or5af1, Or5an1b, Or5aq7, Or5b106, Or5b12b, Or5b95, Or5bw2, Or5c1, Or5d36, Or5g23, Or5g9, Or5k14, Or5k3, Or5k8, Or5l13, Or5m10b, Or5m9b, Or5p50, Or5p59, Or5p72, Or5w1, Or5w11, Or5w18, Or5w22, Or6b13, Or6c1b, Or6c201, Or6c3, Or6c5c, Or6c66b, Or6c74, Or6c8, Or6f2, Or6n1, Or6z1, Or6z7, Or7a42, Or7g29, Or7g30, Or8b12i, Or8b36, Or8b41, Or8b53, Or8b54, Or8d1b, Or8d23, Or8g2, Or8g27, Or8g28, Or8g2b, Or8g30, Or8g4, Or8k23, Or8k28, Or8k53, Or8s10, Or8s2, Or9a4, Or9g8, Or9i2, Or9q1, Or9s13, Orc3, Orc4, Orc6, Ormdl1, Osbpl11, Osbpl1a, Osbpl2, Osbpl3, Osbpl5, Osbpl7, Osbpl8, Oscar, Osgepl1, Osgin1, Osgin2, Ost4, Slc51a, Ostc (PMID 22206623)
- Ostf1, Ostm1, Otc, Otog, Otud4, Otud6b, Otud7b, Ovca2, Ovch2, Ovgp1, Ovol1, Ovol2, Oxa1l, Oxct1, Oxr1, Oxsm, Oxt, P2rx7, P2ry1, Pabir2, Padi1, Padi2, Pafah1b1, Pafah1b3, Pafah2, Paip1, Paip2, Pak2, Pak3, Pals1, Pals2, Pam16, Pank1, Pank2, Pank3, Paox, Tent2, Tent4b, Tent4a, Papola, Papolg, Papss1, Paqr5, Paqr9, Pard6b, Parg, Prkn, Parp12, Parp16, Patj, Patl1, Pax4, Pax7, Paxip1, Pbld2, Pcbd1, Pcbd2, Pcbp2, Pccb, Pcdh17, Pcdha6, Pcdhb15, Pcdhb4, Pcdhga1, Pcdhga4, Pcf11, Pcgf3, Pcgf5, Pclo, Pcmt1, Pcmtd2, Pcna, Pcnp, Pcnx2, Pcsk1, Pcsk1n, Pcsk7, Pcx, Pcyox1, Pdcd10, Pdcd2, Pdcd6, Pdcl, Pdcl3, Pde12, Pde1c, Pde2a, Pde4d, Pde7a, Pde8a, Pde8b, Pdhb, Pdhx, Pdik1l, Pdk1, Pdk3, Pdk4, Pdlim1, Pdpr, Pds5b, Pdss1, Pdxk, Pdzd8, Pdzk1, Pdzk1ip1, Peds1, Pef1, Peg3, Peli1, Peli2, Pelp1, Per2, Per3, Perp, Pex1, Pex11b, Pex13, Pex2, Pex3, Pex7, Pfas, Pfkfb1, Pfkfb4, Pepf, Pgam1, Pgap1, Pgap2, Pgap3, Pgap6, Cpq, Pgk1, Pgm1, Pgm2, Pgm3, Pgm5, Pgrmc1, Phactr4, Phb1, Phf1, Phf11, Phf8, Phip, Phkb, Phlpp1, Phlpp2, Phospho1, Phospho2, Phyh, Phykpl, Pi4ka (PMID 22206623)
- Pias2, Picalm, Pigc, Pigf, Pign, Pigp, Pigt, Pigx, Pigyl, Pik3c2b, Pik3cb, Pik3r2, Pik3r3, Pip4k2c, Pip5k1b, Pipox, Pitx3, Piwil4, Pja1, Pja2, Pkia, Pkig, Pkn2, Pknox2, Pla2g10, Pla2g12b, Pla2g2c, Pla2g3, Pla2g4a, Plac8, Plagl1, Plcd1, Plch1, Plcl2, Pld1, Pld6, Bloc1s6, Plekha3, Plekha5, Plekha8, Plekhb2, Plekhf2, Plekhg3, Plekhg6, Plekhh1, Plekhh3, Plekhm3, Plin2, Plin3, Plk3, Plpp5, Plpp6, Pls1, Plscr1, Plscr2, Plscr4, Plxna1, Plxna2, Pmaip1, Pmp22, Pxmp2, Pmpcb, Pms1, Pnkd, Pnma8a, Pnpla8, Pnpo, Pnpt1, Pnrc1, Pnrc2, Poc5, Pof1b, Pofut2, Pofut3, Polb, Polg2, Polm, Polr1f, Polr1h, Polr2a, Polr2i, Polr2k, Polr2m, Polr3c, Polr3f, Polr3k, Polrmt, Pon2, Pon3, Pop4, Por, Pot1a, Pou2f1, Pou5f2, Ppara, Ppard, Pparg, Ppargc1a, Ppargc1b, Ppdpf, Ppef2, Ppfia3, Ppfia4, Ppfibp1, Ppid, Ppif, Ppil4, Ppip5k1, Ppip5k2, Ppm1a, Ppm1b, Ppm1d, Ppm1k, Ppp1cb, Ppp1cc, Ppp1r14d, Ppp1r2, Ppp1r21, Ppp1r27, Ppp1r3d, Ppp1r9a, Ppp2ca, Ppp2r2b, Ppp2r3a, Ppp2r5a, Ppp2r5c, Ppp2r5e, Ppp3ca, Ppp3r1, Ppp3r2, Ppp4r1, Ppp4r1l-ps, Ppp6c, Ppp6r2, Pramel32, Prap1, Prdx3, Prdx6, Prdx6b, Prelid3a, Prelid3b, Prepl, Prim2, Primpol, Prkaa1, Prkaa2, Prkacb, Prkag2, Prkar2b, Prkca, Prkce (PMID 22206623)
- Prkcg, Prkci, Prkcz, Prkra, Prl3b1, Prl3d1, Prl7a1, Prlhr, Prlr, Prnp, Prodh2, Prok1, Prom1, Prop1, Prorsd1, Pros1, Prox2, Proz, Prpf18, Prpf39, Prpf40a, Prpf4b, Prps1, Prps2, Prpsap1, Prpsap2, Prr11, Prr15, Prr3, Prrc2b, Prrg1, Prrg3, Prrt1, Prrx1, Prss23, Prss33, Prss41, Prss53, Prss54, Prtn3, Psd, Psd3, Psenen, Psma1, Psma2, Psma3, Psma4, Psma5, Psmb3, Psmc6, Psmd6, Psme1, Psme4, Psors1c2, Psph, Ptbp2, Ptbp3, Ptchd3, Pten, Tep1, Ptger3, Ptges3, Ptgr2, Ptgr3, Pthlh, Ptp4a1, Ptpmt1, Ptpn12, Ptpn13, Ptpn2, Ptpn3, Ptpn5, Ptpra, Ptprd, Ptprj, Ptprk, Ptprr, Pts, Pttg1ip, Pum1, Pus10, Pvr, Nectin3, Pwwp2a, Pxmp4, Pxt1, Pxylp1, Pycr3, Pygl, Pyroxd1, Pyroxd2, Qpct, Qrsl1, R3hdm2, RAB1, Rab10, Rab11a, Rab11fip1, Rab11fip2, Rab15, Rab18, Rab19, Rab21, Rab23, Rab27b, Rab28, Rab2a, Rab2b, Rab32, Rab33a, Rab33b, Rab35, Rab3b, Rab3gap2, Rab3ip, Rab42, Rab4a, Rab5a, Rab9, Rabep2, Rabgap1l, Rabl3, Rac1, Rad17, Rad23b, Rala, Ralb, Ralbp1, Ralgapa1, Ralgapa2, Raly, Ranbp1, Ranbp10, Ranbp2, Ranbp9, Rap1a, Rap1b, Rap1gap, Rap1gds1, Rap2c, Rapgef2, Rapgef5, Rapgef6, Rapgefl1, Rarg, Rasa1, Rasgef1b, Rasl10b, Rassf4, Rassf7, Rb1 (PMID 22206623)
- Rb1cc1, Rbbp5, Rbbp6, Rbbp8, Rbks, Rbl1, Rbm15, Rbm25, Rbm27, Rbm3, Rbm39, Rbm47, Rbm5, Rbm7, Rbmx, Rbsn, Rbx1, Rcan2, Rcan3, Rcbtb1, Rce1, Rchy1, Rcn2, Rdh11, Rdh14, Rdm1, Reck, Reep3, Reg1, Reg3b, Rell1, Rep15, Rer1, Rest, Retnla, Rev1, Rev3l, Rexo4, Rfc1, Slc19a1, Rfc2, Rfesd, Rfk, Rftn2, Cop1, Rfx3, Rfx6, Rgl3, Rgn, Rgs17, Rgs8, Rhbdd1, Rhbdl2, Rhcg, Rheb, Rhebl1, Rhobtb1, Rhobtb3, Rhoc, Rhoq, Rhot1, Rhot2, Rhpn2, Rida, Rims2, Riok2, Riok3, Ripply3, Rit1, Rlim, Rmdn1, Rmdn2, Rmdn3, Rmnd5a, Rnase10, Rnase4, Rnaseh2b, Rnasel, Rnaset2a, Rnaset2b, Rnd1, Rnd3, Rnf10, Rnf103, Rnf11, Rnf111, Rnf113a2, Rnf13, Rnf130, Rnf138, Rnf139, Rnf14, Rnf141, Zfp36, Rnf149, Rnf150, Rnf152, Rnf168, Rnf17, Rnf170, Rnf180, Rnf186, Rnf19a, Rnf2, Rnf212, Rnf214, Rnf216, Rnf217, Rnf24, Rnf32, Rnf34, Rnf44, Rnf6, Rnf7, Rnft1, Rngtt, Rnls, Rnpc3, Rnpepl1, Robo3, Rorc, Rp2, Rpa3, Rpf1, Rpgr, Rpgrip1l, Rpia, Rpl21, Rpl22, Rpl36a, Rpn1, Rprd2, Rprm, Rps13, Rps20, Rps26, Rps28, Rps6ka3, Rps6ka5, Rps6kc1, Rragc, Rreb1, Rsbn1, Rsbn1l, Rsl1, Rspo1, Rspry1, Rsrc1, Rsrc2, Rsrp1, Rsu1, Rtp4 (PMID 22206623)
- Rufy1, Rundc3a, Rundc3b, Runx1t1, Rwdd2a, Rwdd2b, Rwdd4a, Rxra, Ryr1, S100a3, S100a6, S100g, S1pr3, Saa1, Saa2, Sacm1l, Sall1, Samd10, Samd8, Samhd1, Sap130, Sap18, Sap30l, Sar1b, Sarnp, Sash1, Satb2, Saxo2, Saxo4, Sbds, Sds, Sc5d, Scaf8, Scai, Scamp1, Scaper, Scd2, Scd3, Scfd2, Scg5, Scin, Scml2, Scn2a, Scn3b, Scn4a, Scn5a, Scnn1a, Scnn1b, Scpep1, Scrn3, Sct, Scyl2, Scyl3, Sdc2, Sdcbp, Sdcbp2, Sdf2, Sdhaf3, Sdhb, Sdhd, Sdr39u1, Sdr42e1, Sec11a, Sec14l4, Sec22a, Sec22b, Sec22c, Sec23a, Sec24a, Sec24b, Sec24d, Sec31a, Sec61g, Sec62, Secisbp2l, Sectm1b, Seh1l, Selenoi, Selenop, Selenos, Selenok, Selenom, Sema3c, Sema4a, Sema4g, Sema5a, Sema5b, Sema6a, Sema6d, Senp7, Senp8, Sephs1, Sephs2, Sepsecs, Septin10, Septin14, Septin7, Septin8, Serbp1, Serinc1, Serinc3, Serinc5, Serp1, Serpina10, Serpina3m, Serpina9, Serpinb1a, Serpinb6a, Serpinc1, Serpinf2, Sertad2, Sertad4, Sesn3, Sestd1, Setd2, Setd3, Setd5, Setd7, Setmar, Setx, Sez6, Sez6l2, Sf3a3, Sfmbt2, Sfr1, Sfrp1, Sfrp2, Sfrp5, Pnisr, Sft2d2, Sft2d3, Sfxn3, Sfxn4, Sfxn5, Sgip1, Sgk1, Sgk2, Sgms2, Sgpp1, Sgsm2, Sh2b1, Sh2b3, Sh3bgrl, Sh3bgrl2, Sh3gl2, Sh3rf1, Sh3tc1, Sh3yl1, Shc2, Shcbp1, Shoc2 (PMID 22206623)
- Shprh, Shroom1, Shroom2, Siah1a, Siah1b, Sidt2, SIGLEC5, Sike1, Sin3b, Sipa1l1, Sipa1l3, Sirt1, Sirt3, Sirt5, Sis, Skap2, Mtrex, Slain2, Slc10a1, Slc10a2, Slc10a3, Slc10a6, Slc10a7, Slc11a2, Slc12a5, Slc12a6, Slc13a1, Slc13a5, Slc14a2, Slc15a2, Slc16a1, Slc16a11, Slc16a12, Slc16a7, Slc16a9, Slc17a2, Slc17a9, Slc18a1, Slc19a2, Slc1a1, Slc20a1, Slc67a1, Slc22a23, Slc22a30, Slc22a4, Slc22a5, Slc22a6, Slc23a2, Slc23a3, Slc25a10, Slc25a11, Slc25a12, Slc25a13, Slc25a14, Slc25a24, Slc25a32, Slc25a35, Slc25a36, Slc25a40, Slc25a46, Slc25a5, Slc25a51, Slc26a11, Slc26a2, Slc26a3, Slc26a4, Slc27a1, Slc27a2, Slc2a1, Slc2a13, Slc2a2, Slc2a5, Slc30a1, Slc30a4, Slc30a6, Slc30a7, Slc33a1, Slc34a2, Slc35a2, Slc35a3, Slc35b2, Slc35b3, Slc35b4, Slc35d2, Slc35d3, Slc35e2, Slc35e3, Slc35f5, Slc35g1, Slc36a1, Slc37a2, Slc38a10, Slc38a11, Slc38a2, Slc38a3, Slc38a7, Slc38a9, Slc39a11, Slc39a14, Slc39a2, Slc39a4, Slc39a8, Slc3a1, Slc40a1, Slc41a2, Slc44a1, Slc45a1, Slc46a3, Slc47a1, Slc4a1, Slc4a1ap, Slc4a4, Slc4a7, Slc4a9, Slc51b, Slc52a3, Slc5a1, Slc5a10, Slc5a3, Slc5a4b, Slc5a6, Slc5a8, Slc66a3, Slc6a11, Slc6a14, Slc6a17, Slc6a20a, Slc6a3, Slc6a4, Slc6a8, Slc7a1, Slc7a9, Slc8b1, Slc9a2, Slc9a3, Slc9a4, Slc9a6, Slc9b1, Slco1b2, Slco2a1, Slco2b1, Slf1, Slf2, Slit1, Slk, Slx1b, Smad1, Smad2, Smad4, Smad5 (PMID 22206623)
- Smagp, Smap1, Smarca1, Smarcad1, Smc4, Smc5, Smchd1, Smcr8, Ppp4r3a, Ppp4r3b, Smndc1, Smpdl3a, Smpx, Smurf2, Smyd1, Smyd3, Smyd4, Snap23, Snap25, Snapc1, Snapc5, Sned1, Snhg14, Snhg18, Snhg3, Snrpb2, Sntb2, Snx1, Snx13, Snx14, Snx15, Snx16, Snx2, Snx22, Snx25, Snx32, Snx4, Snx5, Snx6, Snx7, Socs2, Socs4, Socs6, Sod1, Sod2, Son, Sorbs1, Sorbs2, Sord, Sorl1, Sort1, Sos1, Sos2, Sost, Sowaha, Sowahb, Sowahc, Sox1, Sox14, Sp3, Sp4, Spaca6, Spart, Spast, Spata1, Spata13, Spata17, Spata31d1a, Spats2l, Spcs1, Spcs2, Specc1, Cby2, Spg11, Spice1, Spin1, Spink1, Spint1, Spmip8, Spn-ps, Spopl, Sppl3, Spred2, Sprr2a1, Sprr2b, Sprr2e, Sprr2g, Sprr2k, Spry1, Spryd3, Sptlc2, Spty2d1, Sqle, Sqor, Sqstm1, Sra1, Srcap, Srd5a1, Srd5a2, Srebf2, Srek1ip1, Srgap1, Srgap3, Sri, Srp19, Srr, Srsf6, Srxn1, Ss18l1, Ss18l2, Ssbp1, Ssbp2, Ssr1, Ssr4, Sstr4, Ssx2ip, St18, St3gal1, St3gal6, Dennd2b, St6gal1, St6galnac2, St7l, St8sia5, Stag2, Stam, Stam2, Stambp, Stap2, Stard4, Stard5, Stard7, Stat1, Stau2, Steap3, Stim1, Stim2, Stk17b, Stk24, Stk3, Stk32a, Stk35, Stk38l, Stradb, Strap, Strbp, Strip2, Strn, Stx16, Stx17 (PMID 22206623)
- Stx18, Stx7, Stxbp3, Styk1, Styx, Sub1, Sucla2, Suclg1, Suclg2, Sucnr1, Sugp1, Sugt1, Sult1a1, Sult1b1, Sult1c2, Sult1d1, Sumf1, Sumo1, Sumo2, Sun1, Sun2, Supt4a, Suz12, Sval1, Svbp, Svip, Syap1, Sybu, Sycn, Syn2, Syncrip, Syne1, Syngr3, Synj1, Synj2bp, Synpo, Synpo2l, Sypl1, Syt7, Sytl2, Sytl4, Taar2, Taar9, Tab3, Tacr1, Tada1, Taf10, Taf11, Taf13, Taf1d, Taf2, Taf3, Taf4b, Taf5, Taf8, Tafa3, Tafazzin, Taldo1, Tango2, Tank, Tapbp, Tapt1, Tardbp, Tasor, Tasp1, Tat, Tatdn2, Tax1bp1, Tax1bp3, Tbc1d12, Tbc1d14, Tbc1d15, Tbc1d19, Tbc1d2, Tbc1d22a, Tbc1d23, Tbc1d25, Tbc1d31, Tbc1d8, Tbc1d8b, Tbca, Tbccd1, Tbcel, Tbkbp1, Tbp, Tbpl1, Tbx21, Tc2n, Tcea1, Tceal1, Tceal8, Tceanc, Tcf12, Tcf23, Tcf7l2, Tchh, Tcl1b2, Tcl1b4, Tcstv7a, Tctn1, Tdp2, Tdrd12, Tef, Terc, Tert, Tes, Tesk2, Tet3, Tex12, Tex2, Tex264, Tfam, Tfap2b, Tfcp2l1, Tfdp1, Tfg, Tfpi2, Tfrc, Tgfbr1, Tgm3, Tgoln1, Tgoln2, Thap1, Thap11, Thap2, Thap4, Thbs4, Thnsl1, Thnsl2, Thoc1, Thoc7, Thrb, Thtpa, Thumpd3, Tiam2, Ticrr, Tifa, Tigd2, Tigd4, Timd2, Timm10b, Timm17a, Timm8b, Timp4, Tinag, Tiparp, Tipin, Tjp1, Tkfc, Tlcd1 (PMID 22206623)
